Butyrylthiocholine
Bos taurus, Comparative Toxicogenomics Database, MeSH D002092

Interactions in context:
- ACHE protein results in increased hydrolysis of Butyrylthiocholine (PMID 22407886)
- huperzine A inhibits the reaction [ACHE protein results in increased hydrolysis of Butyrylthiocholine] (PMID 22407886)
